Pathway figure: Immunopathology and immunotherapeutic strategies in severe acute respiratory syndrome coronavirus 2 infection
Paper: Immunopathology and immunotherapeutic strategies in severe acute respiratory syndrome coronavirus 2 infection. Synat Keam, et al. Rev Med Virol. 2020 Jul 9 ;30(5):e2123. PMC7404843, F1
Automatic matches of the figure's words to Homo sapiens gene names (unchecked): ACE2, IFNAR2, IFNAR1, CD4

Caption: Immune responses and immunotherapy strategy in SARS‐CoV‐2 infection. Immune response to SARS‐CoV‐2 involving innate and adaptive immunity. A1, SARS‐CoV‐2 enters the host cells by binding the receptor for angiotensin converting enzyme 2 (ACE2). The infected cells then release interferon type I (IFN‐α/β); innate immune cells respond to the IFNs by establishing an antiviral state. In case of severe infection, the viruses are sensed by monocytes, tissue macrophages, and resident dendritic cells resulting in uncontrolled proinflammatory cytokine (IFN, TNF‐α, IL‐1β, and IL‐6) production, leading to a phenomenon called the cytokine storm, which damages the host’s respiratory epithelial cells. Exhausted natural killer cells with increased expression of the inhibitory receptor, NKG2A, are also seen in SARS‐CoV‐2. A2, In SARS‐CoV‐2 infection, increased antibody production and poor T cell responses are observed (A2). CD4+ T cell and CD8+ T cell numbers decrease, and the exhausted phenotype, which is characterized by a higher expression of inhibitory receptors, such programmed death receptor‐1 (PD‐1) and cytotoxic T lymphocyte associated antigen‐4 (CTLA‐4), is seen. Immunotherapy strategies for SARS‐CoV‐2 have been proposed. B1, Transferring convalescent sera with neutralizing antibodies from the recovered patients. The antibodies can directly bind to SARS‐CoV‐2 and prevent the virus from infecting new cells (neutralization), enhance phagocytosis (opsonization), recruit complement to lyse infected cells or neutralize the viruses, and promote NK cell mediated killing of infected cells through antibody dependent cellular cytotoxicity (ADCC). B2, IFN α/β bind to IFN receptors and induce an antiviral response by expressing several interferon stimulated genes (ISGs), such as PKR, OAS, and Mx. The protein product of ISGs controls viral infection. (B3) The IL‐6R inhibitor (such as tocilizumab) binds to the membrane bound IL‐6 receptor (mIL‐6R) and soluble IL‐6 receptor (soluble IL‐6R). Binding of tocilizumab to IL‐6R inhibits the IL‐6 signaling pathway
